# SLC18A2
Organism: Homo sapiens
Protein name: Synaptic vesicular amine transporter

Ligands in cell-cell communication lists:
- RIMS1 (Regulating synaptic membrane exocytosis protein 1): listed by CellTalkDB, EMBRACE (via LIANA), LIANA consensus, LRdb, OmniPath ligrecextra, Ramilowski 2015, iTALK; putative; PMID 32196115